actions of nitric oxide in the heart

Organism: Homo sapiens
Source: BioCarta (as imported by the Pathway Interaction Database) no1pathway

Steps (the source gives no order; links and order are inferred where one step's product is used by another):

1. Transport
k+ [extracellular region] → k+ [cytoplasm]
Leads to: step 3

2. Complex assembly
VEGF (VEGFA) [extracellular region] + VEGF R → VEGF/VEGF R
Where:
  VEGF R = any of FMS-related tyrosine kinase 4 (FLT4), Kinase insert domain receptor (KDR), FMS-related tyrosine kinase 1 (FLT1)
  VEGF/VEGF R = complex of VEGF R, VEGF (VEGFA)
Leads to: step 3

3.
PI3K → PI3K {active}
Enzyme or catalyst: VEGF/VEGF R | k+ [cytoplasm]
Where:
  PI3K = complex of PI3K regulatory subunit polypeptide 1 (PIK3R1), phosphatidylinositol-4,5-bisphosphate 3-kinase (PIK3CA)
  PI3K {active} = complex of PI3K regulatory subunit polypeptide 1 (PIK3R1), phosphatidylinositol-4,5-bisphosphate 3-kinase (PIK3CA)
Leads to: step 4

4.
PIP2 → PIP3
Enzyme or catalyst: PI3K {active}
Leads to: step 5

5.
PDK-1 (PDPK1) → PDK-1 (PDPK1) {active}
Enzyme or catalyst: PIP3
Leads to: step 6

6.
AKT (AKT1) → AKT (AKT1) {active}
Enzyme or catalyst: PDK-1 (PDPK1) {active}
Leads to: step 15

7.
Ach [extracellular region] + Ach R/G-alpha-q/G-beta/G-gamma → Ach/Ach R/G-alpha-q/G-beta/G-gamma
Where:
  Ach R/G-alpha-q/G-beta/G-gamma = complex of G-alpha-q (GNAQ), G-gamma (GNGT1), Ach R, G-beta (GNB1)
  Ach R = any of AchR-M1 (CHRM1), Nicotinic cholinergic receptor 1 alpha polypeptide (CHRNA1)
  Ach/Ach R/G-alpha-q/G-beta/G-gamma = complex of G-alpha-q (GNAQ), G-gamma (GNGT1), Ach R, Ach, G-beta (GNB1)
Leads to: step 8

8.
PLC-gamma (PLCG1) → PLC-gamma (PLCG1) {active}
Enzyme or catalyst: Ach/Ach R/G-alpha-q/G-beta/G-gamma
Leads to: step 9

9.
PIP2 → IP3 + DAG
Enzyme or catalyst: PLC-gamma (PLCG1) {active}
Leads to: step 10

10. Transport
calcium [endoplasmic reticulum] → calcium [cytoplasm]
Enzyme or catalyst: RyRC (RYR2) [endoplasmic reticulum] | IP3
Leads to: step 24

11.
PKA → PKA {active}
Enzyme or catalyst: cytidine 3'-phosphate
Where:
  PKA = complex of PKA regulatory type II alpha (PRKAR2A), PKA regulatory type II beta (PRKAR2B), PKA catalytic gamma (PRKACG), PKA regulatory type I alpha (PRKAR1A), PKA catalytic beta (PRKACB), PKA regulatory type I beta (PRKAR1B)
  PKA {active} = complex of PKA regulatory type II alpha (PRKAR2A), PKA regulatory type II beta (PRKAR2B), PKA catalytic gamma (PRKACG), PKA regulatory type I alpha (PRKAR1A), PKA catalytic beta (PRKACB), PKA regulatory type I beta (PRKAR1B)
Leads to: step 23

12. Transport
calcium [extracellular region] → calcium [cytoplasm]
Leads to: step 24

13. Complex assembly
NOS III (NOS3) + Caveolin-1 (CAV1) → NOS III/Caveolin-1
Where:
  NOS III/Caveolin-1 = complex of NOS III (NOS3), Caveolin-1 (CAV1)
Leads to: step 15

14. Complex assembly
Bradykinin receptor B2 (BDKRB2) + bradykinin (KNG1) [extracellular region] → bradykinin/Bradykinin receptor B2
Where:
  bradykinin/Bradykinin receptor B2 = complex of Bradykinin receptor B2 (BDKRB2), bradykinin (KNG1)
Leads to: step 16

15. Complex assembly
NOS III/Caveolin-1 → NOS III (NOS3) [cytoplasm]
Enzyme or catalyst: AKT (AKT1) {active} | CaM/Ca ++
Where:
  CaM/Ca ++ = complex of CaM, calcium
  CaM = any of Similar to CaM1, Similar to CaM2, CaM1, CaM2 (CAMK2B), CaM3, Similar to CaM3
Leads to: step 16

16.
NOS III (NOS3) → NOS III (NOS3) {active}
Takes place in: cytoplasm
Enzyme or catalyst: CaM/Ca ++ | HSP90 (HSP90AA1)
Inhibited by: bradykinin/Bradykinin receptor B2
Leads to: step 31, step 17

17.
Outputs: nitrogen monoxide
Takes place in: cytoplasm
Enzyme or catalyst: NOS III (NOS3) {active}
Leads to: step 23, step 20, step 18

18. Transport
nitrogen monoxide [cytoplasm] → nitrogen monoxide [extracellular region]
Leads to: step 19

19. Transport
nitrogen monoxide [extracellular region] → nitrogen monoxide [cytoplasm]
Leads to: step 23, step 20, step 18

20.
guanylate cyclase → guanylate cyclase {active}
Enzyme or catalyst: nitrogen monoxide [cytoplasm]
Where:
  guanylate cyclase = any of guanylate cyclase 1-alpha-2 (GUCY1A2), guanylate cyclase 2E (2985), guanylate cyclase 2D (GUCY2D), guanylate cyclase 1-beta 3 (GUCY1B1), guanylate cyclase 1 soluble alpha 3 (GUCY1A1), guanylate cyclase 2C (GUCY2C), guanylate cyclase 2F (GUCY2F), guanylate cyclase 1-beta-2 (GUCY1B2)
  guanylate cyclase {active} = any of guanylate cyclase 1-alpha-2 (GUCY1A2), guanylate cyclase 2E (2985), guanylate cyclase 2D (GUCY2D), guanylate cyclase 1-beta 3 (GUCY1B1), guanylate cyclase 1 soluble alpha 3 (GUCY1A1), guanylate cyclase 2C (GUCY2C), guanylate cyclase 2F (GUCY2F), guanylate cyclase 1-beta-2 (GUCY1B2)
Leads to: step 21

21.
gtp → guanosine 3',5'-cyclic phosphate
Enzyme or catalyst: guanylate cyclase {active}
Leads to: step 25, step 28, step 22

22.
PKG → PKG {active}
Enzyme or catalyst: guanosine 3',5'-cyclic phosphate
Where:
  PKG = any of PKG type I (PRKG1), PKG type II (PRKG2)
  PKG {active} = any of PKG type I (PRKG1), PKG type II (PRKG2)
Leads to: step 23, step 27, step 29

23. Transport
calcium [extracellular region] → calcium [cytoplasm]
Enzyme or catalyst: PKA {active} | nitrogen monoxide [cytoplasm]
Inhibited by: PKG {active}
Leads to: step 24

24. Complex assembly
CaM + calcium [cytoplasm] → CaM/Ca ++
Leads to: step 15, step 16

25.
PDE II (PDE2A) → PDE II (PDE2A) {active}
Enzyme or catalyst: guanosine 3',5'-cyclic phosphate
Leads to: step 26

26.
cytidine 3'-phosphate → adenosine 5'-phosphate
Enzyme or catalyst: PDE II (PDE2A) {active}

27.
troponin I (TNNI1) → troponin I (TNNI1) {inactive}
Enzyme or catalyst: PKG {active}

28.
PDE III {active} → PDE III
Enzyme or catalyst: guanosine 3',5'-cyclic phosphate
Where:
  PDE III {active} = complex of PDE3A, PDE3B
  PDE III = complex of PDE3A, PDE3B

29.
phospholamban (PLN) → phospholamban (PLN) {inactive}
Enzyme or catalyst: PKG {active}

30. Transport
(s)-2-amino-5-guanidinovaleric acid [extracellular region] → (s)-2-amino-5-guanidinovaleric acid [cytoplasm]
Enzyme or catalyst: CAT-1 (SLC7A1)
Leads to: step 31

31.
(s)-2-amino-5-guanidinovaleric acid [cytoplasm] → 2-amino-5-ureidovaleric acid
Enzyme or catalyst: NOS III (NOS3) {active} [cytoplasm]

32.
cytidine 3'-phosphate → adenosine 5'-phosphate
Enzyme or catalyst: PDE III {active}

Participating genes (43): 2985, AKT1, BDKRB2, CAMK2B, CAV1, CHRM1, CHRNA1, FLT1, FLT4, GNAQ, GNB1, GNGT1, GUCY1A1, GUCY1A2, GUCY1B1, GUCY1B2, GUCY2C, GUCY2D, GUCY2F, HSP90AA1, KDR, KNG1, NOS3, PDE2A, PDE3A, PDE3B, PDPK1, PIK3CA, PIK3R1, PLCG1, PLN, PRKACB, PRKACG, PRKAR1A, PRKAR1B, PRKAR2A, PRKAR2B, PRKG1, PRKG2, RYR2, SLC7A1, TNNI1, VEGFA